Reaction: O2 + L-Ascorbate + 1-Aminocyclopropane-1-carboxylate <-> 2 H2O + CO2 + Cyanide + Ethylene + Dehydroascorbate (SABIO-RK)
Pathways: Biosynthesis of secondary metabolites; Cysteine and methionine metabolism; Metabolic pathways
KEGG Reaction: R07214
MetaNetX Reaction: MNXR151972

Malus domestica: aminocyclopropanecarboxylate oxidase (EC 1.14.17.4), Q00985. Source: The active site and substrate-binding mode of 1-aminocyclopropane-1-carboxylate oxidase determined by site-directed mutagenesis and comparative modelling studies (PMID 14972027).
  1-Aminocyclopropane-1-carboxylate + L-Ascorbate + O2 => Dehydroascorbate + CO2 + Cyanide + H2O + Ethylene; rate law Michaelis-Menten; recombinant; pH 7.4, 30 °C; concentration(1-Aminocyclopropane-1-carboxylate) 0.0005 M, concentration(L-Ascorbate) 1e-05 to 0.005 M, Vmax 3.821e-07 ± 1.581e-08 l g^-1 s^-1, Km(L-Ascorbate) 0.00032 ± 0.00011 M
  L-Ascorbate + 1-Aminocyclopropane-1-carboxylate + O2 => Cyanide + Ethylene + CO2 + Dehydroascorbate + H2O
  L-Ascorbate + 1-Aminocyclopropane-1-carboxylate + O2 => CO2 + H2O + Cyanide + Ethylene + Dehydroascorbate
  O2 + L-Ascorbate + 1-Aminocyclopropane-1-carboxylate => Dehydroascorbate + Cyanide + H2O + CO2 + Ethylene
  L-Ascorbate + O2 + 1-Aminocyclopropane-1-carboxylate => H2O + CO2 + Ethylene + Cyanide + Dehydroascorbate
  1-Aminocyclopropane-1-carboxylate + L-Ascorbate + O2 => Ethylene + Dehydroascorbate + Cyanide + CO2 + H2O
  O2 + 1-Aminocyclopropane-1-carboxylate + L-Ascorbate => H2O + Dehydroascorbate + Ethylene + Cyanide + CO2
  O2 + L-Ascorbate + 1-Aminocyclopropane-1-carboxylate => Ethylene + Dehydroascorbate + H2O + CO2 + Cyanide
  O2 + 1-Aminocyclopropane-1-carboxylate + L-Ascorbate => CO2 + Cyanide + Ethylene + H2O + Dehydroascorbate
  L-Ascorbate + 1-Aminocyclopropane-1-carboxylate + O2 => H2O + Dehydroascorbate + Ethylene + CO2 + Cyanide
  L-Ascorbate + 1-Aminocyclopropane-1-carboxylate + O2 => CO2 + Cyanide + H2O + Dehydroascorbate + Ethylene
  L-Ascorbate + O2 + 1-Aminocyclopropane-1-carboxylate => H2O + Ethylene + Cyanide + CO2 + Dehydroascorbate
  1-Aminocyclopropane-1-carboxylate + L-Ascorbate + O2 => Cyanide + CO2 + Ethylene + Dehydroascorbate + H2O
  O2 + L-Ascorbate + 1-Aminocyclopropane-1-carboxylate => Ethylene + H2O + Dehydroascorbate + Cyanide + CO2; rate law Michaelis-Menten; recombinant; pH 7.4, 30 °C; Km(L-Ascorbate) 0.00038 ± 7e-05 M, Vmax 1.884e-06 ± 5.254e-08 l g^-1 s^-1, concentration(L-Ascorbate) 1e-05 to 0.005 M, concentration(1-Aminocyclopropane-1-carboxylate) 0.0005 M
  O2 + L-Ascorbate + 1-Aminocyclopropane-1-carboxylate => CO2 + Ethylene + Cyanide + H2O + Dehydroascorbate
  O2 + 1-Aminocyclopropane-1-carboxylate + L-Ascorbate => CO2 + Dehydroascorbate + Cyanide + Ethylene + H2O
Persea americana: aminocyclopropanecarboxylate oxidase (EC 1.14.17.4), ACO (P19464). Source: Mechanistic studies of 1-aminocyclopropane-1-carboxylic acid oxidase: single turnover reaction (PMID 14714198).
  O2 + 1-Aminocyclopropane-1-carboxylate + L-Ascorbate => Ethylene + H2O + Dehydroascorbate + Cyanide + CO2; rate law Michaelis-Menten; recombinant; pH 7.2, 27 °C; concentration(unknown compound) 0.0002 M, concentration(L-Ascorbate) 0 to 0.02 M, kcat 0.05 ± 0.003333 s^-1, Km(L-Ascorbate) 0.0013 ± 0.0003 M, concentration(O2) 0.00024 M, concentration(1-Aminocyclopropane-1-carboxylate) 0.01 M
  1-Aminocyclopropane-1-carboxylate + L-Ascorbate + O2 => Dehydroascorbate + Ethylene + CO2 + Cyanide + H2O; rate law Michaelis-Menten; recombinant; pH 7.2, 27 °C; kcat 0.05 ± 0.003333 s^-1, concentration(L-Ascorbate) 0.02 M, Km(1-Aminocyclopropane-1-carboxylate) 0.00017 ± 5e-05 M, concentration(unknown compound) 0.0002 M, concentration(1-Aminocyclopropane-1-carboxylate) 0 to 0.01 M, concentration(O2) 0.00024 M
  1-Aminocyclopropane-1-carboxylate + L-Ascorbate + O2 => CO2 + Ethylene + Cyanide + H2O + Dehydroascorbate; rate law Michaelis-Menten; recombinant; pH 7.2, 27 °C; concentration(O2) 0.00024 M, Km(1-Aminocyclopropane-1-carboxylate) 0.00015 ± 5e-05 M, kcat 0.09333 ± 0.0006667 s^-1, concentration(L-Ascorbate) 0.02 M, concentration(unknown compound) 2e-06 M, concentration(1-Aminocyclopropane-1-carboxylate) 0 to 0.01 M
  L-Ascorbate + 1-Aminocyclopropane-1-carboxylate + O2 => CO2 + Dehydroascorbate + H2O + Cyanide + Ethylene; rate law Michaelis-Menten; recombinant; pH 7.2, 27 °C; kcat 0.09333 ± 0.0006667 s^-1, concentration(L-Ascorbate) 0 to 0.02 M, concentration(O2) 0.00024 M, concentration(1-Aminocyclopropane-1-carboxylate) 0.01 M, concentration(unknown compound) 2e-06 M, Km(L-Ascorbate) 0.0025 ± 0.0002 M
  1-Aminocyclopropane-1-carboxylate + O2 + L-Ascorbate => H2O + CO2 + Ethylene + Cyanide + Dehydroascorbate; activated by Hydrogencarbonate; inhibited by Borate; rate law Competitive inhibition; recombinant; pH 7.2, 27 °C; Ki(Borate) 0.005 ± 0.002 M, concentration(Hydrogencarbonate) 0 to 0.05 M, concentration(L-Ascorbate) 0.02 M, concentration(O2) 0.00024 M, concentration(1-Aminocyclopropane-1-carboxylate) 0.01 M, kcat 0.05 ± 0.003333 s^-1, concentration(Borate) 0 to 0.05 M, concentration(unknown compound) 0.0002 M